Ubiquitin–Proteasome System (UPS) and Viral Infection in Plants
The Ubiquitin–Proteasome System (UPS) and Viral Infection in Plants. Dania P. Lobaina, et al. Plants (Basel). 2022 Oct;11(19):2476. PMC9572368, F2

(a) Examples of viral proteins subverting SCF E3 ligase complex. Several viruses had already been shown to encode proteins that may interfere or plays as components of the SCF E3 ligase complex to benefit viral infection. Color of the arrows are representing the cellular process affected by the subverting of E3 ligase complex by individual virus. Viral proteins represented by a hexagon shape may act as plant F-box proteins taking part directly of the complex, leading to the ubiquitination of their targets, or may compete for SKP1 with the host F-box protein. A putative host F-box protein is shown in gray inside the complex. (b) Some of these viral proteins may hypothetically take part in the complex acting as F-box proteins, as already shown for P0, C10, and p22. P0 of the polerovirus interacts with host SKP1, affecting RNAi antiviral defense. BrYV P0 interaction with SKP1 in A. thaliana suppress P0 degradation by SCFP0 stabilizing it and allowing P0 AGO degradation by autophagy. Clink (C10) of FBNYV interacts with SKP1 and with RB. As C10 interferes in cell cycle regulation, it can be hypothesized that it may target RB to be ubiquitinated by SCF complex allowing cell cycle activation. The p22 protein of ToCV presents an F-box-like domain that interacts with host SKP1 and interferes with the correct assembling of host SCF complex, perturbing hormone signaling. The C4 protein of the geminivirus BSCTV interacts with RKP E3 ligase, promoting the degradation of the cell cycle inhibition protein ICK/KRP and inducing cell cycle that favors virus replication. C2 proteins of BSCTV, TYCLV, and BCTV interact with the CSN enzyme, which promotes deneddylation of CUL1 and makes the SCF complexes responsible for SAMDC1 and JAZ degradation unable to work properly. In consequence, DNA methylation and de novo methylation and JA defense pathway are impaired, respectively. The presence of TGBp3 from PVX, by its side, induces host SKP1 expression, affecting UPR regulation and programmed cell death (a). The βC1 protein of satellite virus of the geminivirus CLCuMuV interacts with SKP1 interfering with SCF formation. βC1 from TYLCCNV interacts with the NBR1 protein, impairing the correct functioning of SCF RFP1, which would otherwise ubiquitinate βC1 and promote its degradation by proteasome. Thus, interference or usurpation of SCF E3 ligase complex seems to be common among plant viruses.

Automatic matches of the figure's words to Homo sapiens gene names (unchecked): SKP1, C2, NBR1, RBX1
